BioModels BIOMD0000000229: Ma2002_cAMP_oscillations

Organism: Dictyostelium discoideum
Publication: PMID 12482327
Annotated as: GO:0006935, GO:0019933, KEGG xcc02030

This a model from the article:
Quantifying robustness of biochemical network models.
Ma L, Iglesias PA. BMC Bioinformatics.2002 Dec 13;3:38. 12482327,
Abstract:
BACKGROUND: Robustness of mathematical models of biochemical networks is important for validation purposes and can be used as a means of selecting between different competing models. Tools for quantifying parametric robustness are needed. RESULTS: Two techniques for describing quantitatively the robustness of an oscillatory model were presented and contrasted. Single-parameter bifurcation analysis was used to evaluate the stability robustness of the limit cycle oscillation as well as the frequency and amplitude of oscillations. A tool from control engineering--the structural singular value (SSV)--was used to quantify robust stability of the limit cycle. Using SSV analysis, we find very poor robustness when the model's parameters are allowed to vary. CONCLUSION: The results show the usefulness of incorporating SSV analysis to single parameter sensitivity analysis to quantify robustness.
This model is originally proposed by Laub and Loomis (1998).[Laub MT, Loomis WF (1998). A molecular network that produces spontaneous oscillations in excitable cells of Dictyostelium. Mol Biol Cell. 9(12):3521-32. PubMED: 12482327.
The parameters used in this model (Ma and Iglesias, 2002), are different from that used in the original model (Laub and Loomis, 1998), because of the typographical errors in the original paper. The parameters used in the model presented by Ma and Iglesias, are obtained directly from the authors of original publication (Laub and Loomis, 1998). These parameters are also used in the website for the Laub-Loomis model, http://www-biology.ucsd.edu/labs/loomis/network/laubloomis.html.
By using this model, Kim et al., 2006 [Kim J, Bates DG, Postlethwaite I, Ma L, Iglesias PA. (2006) Robustness analysis of biochemical network models. Syst Biol (Stevenage). 153(3):96-104. PubMED: 16984084], validate and extend the analysis approach proposed by Ma and Iglesias (2002), by showing how hybrid optimisation can be used to compute worst-case parameter combinations in the model.

Compartments: compartment (size 1)

Species
- ACA: initial 3.39; InterPro IPR008172
- CAR1: initial 2.45; UniProt P13773 carA-1
- PKA: initial 1.6; UniProt Q01386 mcb; InterPro IPR002373
- incAMP: initial 1.2; CHEBI:17489; KEGG C000575
- ERK2: initial 1.13; UniProt Q54QB1 erkB; InterPro IPR008349
- REGA: initial 0.9; UniProt Q23917 regA
- excAMP: initial 0.48; CHEBI:17489; KEGG C000575

Reactions
1. v1: (nothing) => ACA
   modifier: CAR1 (raises the rate)
   rate = k1 * CAR1
   GO:0045858
2. v2: ACA => (nothing)
   modifier: PKA (raises the rate)
   rate = k2 * ACA * PKA
   GO:0045857
3. v3: (nothing) => PKA
   modifier: incAMP (raises the rate)
   rate = k3 * incAMP
   GO:0045858
4. v4: PKA => (nothing)
   rate = k4 * PKA
   GO:0045857
5. v5: (nothing) => ERK2
   modifier: CAR1 (raises the rate)
   rate = k5 * CAR1
   GO:0045858
6. v6: ERK2 => (nothing)
   modifier: PKA (raises the rate)
   rate = k6 * PKA * ERK2
   GO:0045857
7. v7: (nothing) => REGA
   rate = k7
   GO:0045858
8. v8: REGA => (nothing)
   modifier: ERK2 (raises the rate)
   rate = k8 * ERK2 * REGA
   GO:0045857
9. v9: (nothing) => incAMP
   modifier: ACA (raises the rate)
   rate = k9 * ACA
   GO:0006171
10. v10: incAMP => (nothing)
   modifier: REGA (raises the rate)
   rate = k10 * REGA * incAMP
   GO:0006198
11. v11: (nothing) => excAMP
   modifier: ACA (raises the rate)
   rate = k11 * ACA
   GO:0006171
12. v12: excAMP => (nothing)
   rate = k12 * excAMP
   GO:0006198
13. v13: (nothing) => CAR1
   modifier: excAMP (raises the rate)
   rate = k13 * excAMP
   GO:0045858
14. v14: CAR1 => (nothing)
   rate = k14 * CAR1
   GO:0045857

Parameters
k1 = 2; k2 = 0.9; k3 = 2.5; k4 = 1.5; k5 = 0.6; k6 = 0.8; k7 = 1; k8 = 1.3; k9 = 0.3; k10 = 0.8; k11 = 0.7; k12 = 4.9
k13 = 23; k14 = 4.5